Relations of Homo sapiens GUCY2F in Recon X, through Pathway Commons
Pathway Commons derived these pairs by rule from the database's reactions. Any PMIDs belong to those reactions, and may not test the pair.

GUCY2F catalyses a step that follows the step catalysed by ALDH1A3 [PMID 1352257, 7601467, 7761400, 7777544, 7954658, 8838319 and 9 more]; ALDH3A1 [PMID 1352257, 7601467, 7761400, 7777544, 7954658, 8838319 and 9 more]; ALDH3B1 [PMID 1352257, 7601467, 7761400, 7777544, 7954658, 8838319 and 9 more]; ALDH3B2 [PMID 1352257, 7601467, 7761400, 7777544, 7954658, 8838319 and 9 more]; ITPA [PMID 1352257, 7601467, 7761400, 7777544, 7954658, 8838319 and 9 more]; NME1 [PMID 1352257, 7601467, 7761400, 7777544, 7954658, 8838319 and 9 more]; NME2 [PMID 1352257, 7601467, 7761400, 7777544, 7954658, 8838319 and 9 more]; NME3 [PMID 1352257, 7601467, 7761400, 7777544, 7954658, 8838319 and 8 more]; NME6 [PMID 1352257, 7601467, 7761400, 7777544, 7954658, 8838319 and 8 more].
GUCY2F catalyses a step that precedes the step catalysed by ABCC4 [PMID 1352257, 7601467, 7761400, 7777544, 7954658, 8838319 and 13 more]; PDE10A [PMID 1352257, 1356371, 7601467, 7761400, 7777544, 7954658 and 31 more]; PDE11A [PMID 1352257, 1356371, 7601467, 7761400, 7777544, 7954658 and 31 more]; PDE1B [PMID 1352257, 1356371, 7601467, 7761400, 7777544, 7954658 and 31 more]; PDE1C [PMID 1352257, 7601467, 7761400, 7777544, 7954658, 8786098 and 24 more]; PDE3A [PMID 1352257, 7601467, 7761400, 7777544, 7954658, 8786098 and 24 more]; PDE5A [PMID 1352257, 1356371, 7601467, 7761400, 7777544, 7954658 and 31 more]; PDE6A [PMID 1352257, 1356371, 1720239, 1722240, 2155175, 2161380 and 43 more]; PDE6B [PMID 1352257, 1356371, 1720239, 1722240, 2155175, 2161380 and 43 more]; PDE6C [PMID 1352257, 7601467, 7761400, 7777544, 7954658, 8786098 and 24 more]; PDE6D [PMID 1352257, 7601467, 7761400, 7777544, 7954658, 8786098 and 24 more]; PDE6G [PMID 1352257, 1356371, 1720239, 1722240, 2155175, 2161380 and 43 more]; PDE6H [PMID 1352257, 7601467, 7761400, 7777544, 7954658, 8786098 and 24 more].
GUCY2F controls consumption of GTP(4-) [PMID 1352257, 1356371, 7601467, 7761400, 7777544, 7954658 and 13 more].
GUCY2F controls production of 3',5'-cyclic GMP(1-) [PMID 1352257, 7601467, 7761400, 7777544, 7954658, 8838319 and 8 more].